Ortholog: tumor necrosis factor superfamily, member 2
KEGG ortholog K03156
Symbol: TNF, TNFA

## Pathways
- Antifolate resistance (map01523)
- MAPK signaling pathway (map04010)
- Cytokine-cytokine receptor interaction (map04060)
- Viral protein interaction with cytokine and cytokine receptor (map04061)
- NF-kappa B signaling pathway (map04064)
- Sphingolipid signaling pathway (map04071)
- mTOR signaling pathway (map04150)
- Apoptosis (map04210)
- Necroptosis (map04217)
- TGF-beta signaling pathway (map04350)
- Osteoclast differentiation (map04380)
- Antigen processing and presentation (map04612)
- Toll-like receptor signaling pathway (map04620)
- NOD-like receptor signaling pathway (map04621)
- RIG-I-like receptor signaling pathway (map04622)
- C-type lectin receptor signaling pathway (map04625)
- Hematopoietic cell lineage (map04640)
- Natural killer cell mediated cytotoxicity (map04650)
- IL-17 signaling pathway (map04657)
- T cell receptor signaling pathway (map04660)
- Fc epsilon RI signaling pathway (map04664)
- TNF signaling pathway (map04668)
- Adipocytokine signaling pathway (map04920)
- Type II diabetes mellitus (map04930)
- Insulin resistance (map04931)
- Non-alcoholic fatty liver disease (map04932)
- AGE-RAGE signaling pathway in diabetic complications (map04933)
- Alcoholic liver disease (map04936)
- Type I diabetes mellitus (map04940)
- Alzheimer disease (map05010)
- Amyotrophic lateral sclerosis (map05014)
- Prion disease (map05020)
- Pathways of neurodegeneration - multiple diseases (map05022)
- Pathogenic Escherichia coli infection (map05130)
- Shigellosis (map05131)
- Salmonella infection (map05132)
- Pertussis (map05133)
- Legionellosis (map05134)
- Yersinia infection (map05135)
- Leishmaniasis (map05140)
- Chagas disease (map05142)
- African trypanosomiasis (map05143)
- Malaria (map05144)
- Toxoplasmosis (map05145)
- Amoebiasis (map05146)
- Tuberculosis (map05152)
- Hepatitis C (map05160)
- Hepatitis B (map05161)
- Human cytomegalovirus infection (map05163)
- Influenza A (map05164)
- Human papillomavirus infection (map05165)
- Human T-cell leukemia virus 1 infection (map05166)
- Herpes simplex virus 1 infection (map05168)
- Epstein-Barr virus infection (map05169)
- Human immunodeficiency virus 1 infection (map05170)
- Coronavirus disease - COVID-19 (map05171)
- Proteoglycans in cancer (map05205)
- Asthma (map05310)
- Inflammatory bowel disease (map05321)
- Systemic lupus erythematosus (map05322)
- Rheumatoid arthritis (map05323)
- Allograft rejection (map05330)
- Graft-versus-host disease (map05332)
- Hypertrophic cardiomyopathy (map05410)
- Dilated cardiomyopathy (map05414)
- Lipid and atherosclerosis (map05417)
- Fluid shear stress and atherosclerosis (map05418)

## Diseases
- Asthma (H00079)
- Systemic lupus erythematosus (H00080)
- Allograft rejection (H00083)
- Graft-versus-host disease (H00084)
- Malaria (H00361)
- Disorders of innate immunity (H02525)

## Functional classification
- KEGG Orthology (KO) > Brite Hierarchies > Protein families: signaling and cellular processes > Cytokines and neuropeptides
- KEGG Orthology (KO) > Brite Hierarchies > Protein families: signaling and cellular processes > Glycosaminoglycan binding proteins
- Cytokines and neuropeptides > Cytokines > Tumor necrosis fators
- Glycosaminoglycan binding proteins > Heparan sulfate / Heparin > Cytokines

## Genes in model organisms
- Homo sapiens (human): TNF
- Mus musculus (house mouse): Tnf
- Rattus norvegicus (rat): Tnf
- Danio rerio (zebrafish): tnfa

## Cross-references
- GO: 0005164

## References
- Iraqi F and Teale A. Cloning and sequencing of the tnfa genes of three inbred mouse strains. Immunogenetics 45:459-61 (1997) PMID:9089109
